Pathway figure: Fully oxidized HMGB1 is specifically recognized and bound by HMGB1‐neutralizing antibodies, thereby blocking its pro‐inflammatory activity
Paper: Dualistic Roles of High Mobility Group Box 1 in Cancer and Inflammation. Wen Zeng, et al. Cancer Med. 2025 Dec;14(23). PMC12682395, F7
Candidate Homo sapiens genes, from OCR of the figure and alias matching: HMGB1, FOXP3, STAT3, CD24, MYD88, TLR4

Caption: The fully oxidized HMGB1 is specifically recognized and bound by HMGB1‐neutralizing antibodies, thereby blocking its pro‐inflammatory activity. Concurrently, regulatory T cells modulate M2 macrophage differentiation and function via the FoxP3+ regulatory pathway. These M2 macrophages express the CD206 surface marker and secrete anti‐inflammatory cytokines such as IL‐10, effectively inhibiting dendritic cell maturation. Furthermore, M2 macrophages participate in cellular recruitment through the STAT3 signaling pathway, further regulating immune responses. Notably, HMGB1 interactions with cell membrane receptors play pivotal roles in inflammation regulation. Binding of HMGB1 to the RAGE receptor may promote inflammatory responses, which can be blocked by RAGE inhibitors. Simultaneously, HMGB1 can bind to Siglec‐10, which forms a complex with CD24 to inhibit NF‐κB nuclear translocation, thereby reducing pro‐inflammatory cytokine production (e.g., IL‐6 and TNF‐α). In contrast, unmodified HMGB1 binds to TLR4 receptors to activate downstream MyD88 signaling, ultimately driving NF‐κB nuclear translocation and CRS. The diagram distinctly delineates anti‐inflammatory and pro‐inflammatory components, illustrating HMGB1's complex regulatory network in inflammatory microenvironments and its potential as an immunotherapy target (created with BioGDP.com)
